EC 3.4.21.77: semenogelase (BRENDA) (part 2 of 4)
Reaction: Preferential cleavage: -Tyr-/-

Barbero, G.; Destefanis, P.; Procida, S.; Mandili, G.; Ulliers, D.; Ceruti, C.; Fiori, C.; Maule, M.M.; Fontana, D.; Giribaldi, G.; Turrini, F. Highly specific detection of prostate-specific antigen-positive cells in the blood of patients with prostate cancer or benign prostatic hyperplasia, using a real-time reverse-transcription-polymerase chain reaction method with improved sensitivity (2008), BJU Int., 102, 1566-1572.
Organisms: Homo sapiens
Source tissue: blood (prostate-specific antigen is absent in the blood of healthy subjects. Low frequency of positive results in patients with prostate cancer and high frequency of positive results in patients with benign prostatic hyperplasia)
Application: medicine (low frequency of positive results in patients with prostatic cancer and a high frequency of positive results in those with benign prostatic hyperplasia seems to discourage the use of prostate-specific antigen-positive circulating cells in the search for a clinical diagnosis of prostate cancer)
Names used: prostate-specific antigen; PSA

Fitzpatrick, J.M.; Banu, E.; Oudard, S. Prostate-specific antigen kinetics in localized and advanced prostate cancer (2009), BJU Int., 103, 578-587.
Organisms: Homo sapiens
Source tissue: prostate-specific antigen shows low specificity, besides increased levels in prostate cancer, prostate-specific antigen levels are also increased in benign prostatic hyperplasia, and in general inflammatory responses. Shows low sensitivity, prostate-specific antigen levels are highly variable over time, prostate-specific antigen poorly distinguishes indolent from aggressive cancers; prostate; semen; serum in the serum of patients with prostate cancer
Application: medicine prostate-specific antigen is identified as a useful serum marker for assessing patients with prostate cancer during their follow-up. It is approved as a tool for detecting the disease in men aged over 50 years. There are limitations of a single prostate-specific antigen measurement, i.e. its low sensitivity and specificity in detecting prostate cancer, which may lead to the over-detection of cancers that pose little threat to health and/or life. Prostate-specific antigen kinetics (prostate-specific antigen velocity, doubling-time, half-time and progression) may be used to predict the outcome in both localized and advanced prostate cancer. Limitations of all prostate-specific antigen kinetics is the choice of many methods for calculation that can result in considerable variation in prediction and even in errors in patient management
Names used: prostate-specific antigen; PSA

Ng, M.K.; Van As, N.; Thomas, K.; Woode-Amissah, R.; Horwich, A.; Huddart, R.; Khoo, V.; Thompson, A.; Dearnaley, D.; Parker, C. Prostate-specific antigen (PSA) kinetics in untreated, localized prostate cancer: PSA velocity vs PSA doubling time (2009), BJU Int., 103, 872-876.
Organisms: Homo sapiens
Source tissue: serum
Application: medicine (prostate-specific antigen velocity is more accurate than prostate-specific antigen doubling time for predicting adverse histology on repeat biopsies, suggesting that prostate-specific antigen velocity shall be used in preference to PSA doubling time to describe prostate-specific antigen kinetics in untreated, localized prostate cancer)
Names used: prostate-specific antigen; PSA

Zheng, S.L.; Sun, J.; Wiklund, F.; Gao, Z.; Stattin, P.; Purcell, L.D.; Adami, H.O.; Hsu, F.C.; Zhu, Y.; Adolfsson, J.; Johansson, J.E.; Turner, A.R.; Adams, T.S.; Liu, W.; Duggan, D.; Carpten, J.D.; Chang, B.L.; Isaacs, W.B.; Xu, J.; Groenberg, H. Genetic variants and family history predict prostate cancer similar to prostate-specific antigen (2009), Clin. Cancer Res., 15, 1105-1111.
Organisms: Homo sapiens
Source tissue: serum
Application: medicine (the predictive performance for prostate cancer using genetic variants and family history is similar to that of prostate-specific antigen. Such genetic markers may be used to supplement prostate-specific antigen to improve its predictive value)
Names used: prostate-specific antigen; PSA

Presti, J. The use of prostate-specific antigen kinetics to stratify risk in prostate cancer (2008), Curr. Urol. Rep., 9, 226-230.
Organisms: Homo sapiens
Application: medicine (prostate-specific antigen kinetics provide unique prognostic information to patients with prostate cancer. Pretreatment prostate-specific antigen velocity plays an important role in risk assessment of men treated by radical prostatectomy and external beam radiation therapy. Prostate-specific antigen doubling time at relapse predicts time to metastasis)
Names used: prostate-specific antigen; PSA

van den Bergh, R.C.; Roemeling, S.; Roobol, M.J.; Wolters, T.; Schroeder, F.H.; Bangma, C.H. Prostate-specific antigen kinetics in clinical decision-making during active surveillance for early prostate cancer--a review (2008), Eur. Urol., 54, 505-516.
Organisms: Homo sapiens
Source tissue: serum
Application: medicine (kinetics of prostate-specific antigen are indicative of tumour progression and are therefore used in clinical decision-making in men on active surveillance for early prostate cancer. A high prostate-specific antigen velocity or short prostate-specific antigen doubling time are related with an unfavourable outcome and should lead to performing an additional prostate biopsy or to deferred radical treatment during follow-up of active surveillance. A low prostate-specific antigen velocity or a long prostate-specific antigen doubling time is associated with a nonaggressive course of the disease and may justify a more conservative attitude. A prostate-specific antigen doubling time more than 10 years, a static course of the prostate-specific antigen values, or a negative prostate-specific antigen doubling time are generally associated with a good prognosis. A prostate-specific antigen doubling time of less than 3-4 years should lead to the advice to switch to radical treatment)
Names used: prostate-specific antigen; PSA

Stone, J.G.; Rolston, R.K.; Ueda, M.; Lee, H.G.; Richardson, S.L.; Castellani, R.J.; Perry, G.; Smith, M.A. Evidence for the Novel Expression of Human Kallikrein-related Peptidase 3, Prostate-Specific Antigen, in the Brain (2009), Int. J. Clin. Exp. Pathol., 2, 267-274.
Organisms: Homo sapiens
Source tissue: brain (kallikrein-related peptidase 3 is present in hippocampal pyramidal neurons)
Molecular weight: 33000 Da (Western blot analysis)
Names used: K3; kallikrein-related peptidase 3; prostate-specific antigen; PSA

Waheed, A.; Hassan, M.I.; Etten, R.L.; Ahmad, F. Human seminal proteinase and prostate-specific antigen are the same protein (2008), J. Biosci., 33, 195-207.
Organisms: Homo sapiens
Substrates and products: Bovine serum albumin + H2O -> ? (is more readily hydrolysed than casein); casein + H2O -> ? (proteolytic activity at pH 7.5); Gelatin + H2O -> ? (proteolytic activity at pH 7.5); N-succinyl-(Ala)3-p-nitroanilide + H2O -> ? (prostate-specific antigen shows limited activity); N-succinyl-Ala-Ala-Pro-Phe-Ala-p-nitroanilide + H2O -> ? (prostate-specific antigen shows limited activity); N-succinyl-Ala-Ala-Pro-Val-p-nitroanilide + H2O -> ? (prostate-specific antigen shows limited activity); N-succinyl-Gly-Pro-Lys-p-nitroanilide + H2O -> ? (prostate-specific antigen activity is 3times higher towards this substrate than towards other synthetic substrates)
Inhibitors (-): EDTA (10 mM inhibits at pH 3.5); iodoacetate (3 mM inhibits at pH 7.5 with casein as a substrate and at pH 3.5 with bovine serum albumin as a substrate); leupeptin (1 mM completely inhibits with bovine serum albumin as a substrate at pH 3.5); methylmethane thiosulphonate (1 mM completely inhibits with bovine serum albumin as a substrate at pH 3.5); 5 mM Ca2+ or p-mercaptoethanol do not inhibit; N-p-tosyl-Lys chloromethyl ketone (3 mM inhibits at pH 3.5 with bovine serum albumin as a substrate but does not inhibit enzyme activity at pH 7.5 with casein as a substrate); N-tosyl-Phe chloromethyl ketone (3 mM inhibits at pH 3.5 with bovine serum albumin as a substrate but does not inhibit enzyme activity at pH 7.5 with casein as a substrate); p-hydroxyphenylmercurisulfonate (1 mM completely inhibits with bovine serum albumin as a substrate at pH 3.5); Phenylmethylsulphonyl fluoride (3 mM inhibits at pH 7.5 with casein as a substrate and at pH 3.5 with bovine serum albumin as a substrate); Zn2+ (3 mM inhibits at pH 7.5 with casein as a substrate. When bovine serum albumin is used as a substrate at pH 3.5, prostate-specific antigen or proteinase is not inhibited by 5 mM Zn2+)
Source tissue: seminal fluid
Molecular weight: 30000 Da (calculated from the amino acid composition of isolated prostate-specific antigen and proteinase); 34000 Da (calculated from the elution profile)
pH optimum: 3.5 (bovine serum albumin is degraded 3-4times faster at pH 3.5 than at pH 7.5)
Storage: 4°C, Tris-HCl buffer
Purification: by centrifugation, fractional precipitation by ammonium sulphate, ion-exchange chromatography and gel filtration, purified to homogeneity
Application: human seminal proteinase and prostate-specific antigen are identical
Names used: prostate-specific antigen; PSA; seminal proteinase

Kulasingam, V.; Smith, C.R.; Batruch, I.; Buckler, A.; Jeffery, D.A.; Diamandis, E.P. "Product ion monitoring" assay for prostate-specific antigen in serum using a linear ion-trap (2008), J. Proteome Res., 7, 640-647.
Organisms: Homo sapiens
Substrates and products: LSEPAELTDAVK + H2O -> PAELTDAVK + LSE
Source tissue: serum (prostate cancer patients, serum prostate-specific antigen values range from 0.1 to 700 ng/ml. Prostate-specific antigen absent from female serum)
Names used: prostate-specific antigen; PSA

White, K.Y.; Rodemich, L.; Nyalwidhe, J.O.; Comunale, M.A.; Clements, M.A.; Lance, R.S.; Schellhammer, P.F.; Mehta, A.S.; Semmes, O.J.; Drake, R.R. Glycomic characterization of prostate-specific antigen and prostatic acid phosphatase in prostate cancer and benign disease seminal plasma fluids (2009), J. Proteome Res., 8, 620-630.
Organisms: Homo sapiens
Source tissue: seminal fluid; serum (N-linked glycans from prostate-specific antigen isolated from normal control, benign prostatic disease and prostate cancer. For prostate-specific antigen, 40 putative glycoforms)
Storage: -80°C
Purification: by thiophilic absorption chromatography
Names used: prostate-specific antigen; PSA

Koistinen, H.; Wohlfahrt, G.; Mattsson, J.M.; Wu, P.; Lahdenperae, J.; Stenman, U.H. Novel small molecule inhibitors for prostate-specific antigen (2008), Prostate, 68, 1143-1151.
Organisms: Homo sapiens
Substrates and products: 4-morpholinecarbonyl-HSSKLQ-AMC + H2O -> ?; proteolytic activity of prostate-specific antigen is essential for inhibition of angiogenesis
Activators (+): B2-peptide
Inhibitors (-): (2-methoxyphenyl)(3-phenyl-1H-1,2,4-triazol-1-yl)methanone; (3,4-dimethoxyphenyl)(5-(4-fluorobenzylamino)-3-phenyl-1H-1,2,4-triazol-1-yl)methanone; (5-amino-3-(pyridin-3-yl)-1H-1,2,4-triazol-1-yl)(2-chlorophenyl)methanone; (5-amino-3-(pyridin-3-yl)-1H-1,2,4-triazol-1-yl)(2-methoxyphenyl)methanone; (5-amino-3-(pyridin-3-yl)-1H-1,2,4-triazol-1-yl)(3,4-dimethoxyphenyl)methanone (360 nanomol inhibits by 83%); (5-amino-3-(pyridin-3-yl)-1H-1,2,4-triazol-1-yl)(4-chlorophenyl)methanone; (5-amino-3-(pyridin-3-yl)-1H-1,2,4-triazol-1-yl)(4-fluorophenyl)methanone; (5-amino-3-(pyridin-3-yl)-1H-1,2,4-triazol-1-yl)(4-methoxyphenyl)methanone (360 nanomol inhibits by 56%); (5-amino-3-(pyridin-3-yl)-1H-1,2,4-triazol-1-yl)(4-nitrophenyl)methanone; (5-amino-3-(pyridin-3-yl)-1H-1,2,4-triazol-1-yl)(p-tolyl)methanone; (5-amino-3-(pyridin-3-yl)-1H-1,2,4-triazol-1-yl)(phenyl)methanone; (5-amino-3-phenyl-1H-1,2,4-triazol-1-yl)(3,4-dimethoxyphenyl)methanone; 1-(3-chlorobenzyl)-3-phenyl-1H-pyrazol-5-amine; 1-benzyl-3-phenyl-1H-pyrazol-5-amine; 2-(2-methyl-3-nitrophenyl)-4-oxo-4H-3,1-benzoxazin-6-yl acetate; 2-(2-methyl-3-nitrophenyl)-4H-3,1-benzoxazin-4-one (360 nanomol inhibits by 61%); 2-(2-methylphenyl)-4H-3,1-benzoxazin-4-one; 2-(2-nitrophenyl)-4H-3,1-benzoxazin-4-one; 2-(3-methylphenyl)-4H-3,1-benzoxazin-4-one; 2-(3-nitrophenyl)-4H-3,1-benzoxazin-4-one; 2-(4-bromophenyl)quinazolin-4(3H)-one; 2-(4-methylphenyl)-4H-3,1-benzoxazin-4-one; 2-phenyl-4H-3,1-benzoxazin-4-one; 2-phenylquinazolin-4(3H)-one; 4-(4-oxo-4H-benzo[d][1,3]oxazin-2-yl)phenyl acetate; 6-bromo-2-(2-methyl-3-nitrophenyl)-4H-3,1-benzoxazin-4-one
IC50: 0.0003 mM for 2-(2-methyl-3-nitrophenyl)-4H-3,1-benzoxazin-4-one; 0.0005 mM for (5-amino-3-(pyridin-3-yl)-1H-1,2,4-triazol-1-yl)(3,4-dimethoxyphenyl)methanone; 0.0009 mM for (5-amino-3-(pyridin-3-yl)-1H-1,2,4-triazol-1-yl)(4-methoxyphenyl)methanone; 0.0022 mM for (5-amino-3-(pyridin-3-yl)-1H-1,2,4-triazol-1-yl)(4-chlorophenyl)methanone; 0.0038 mM for (5-amino-3-(pyridin-3-yl)-1H-1,2,4-triazol-1-yl)(p-tolyl)methanone; 0.0041 mM for (5-amino-3-(pyridin-3-yl)-1H-1,2,4-triazol-1-yl)(4-fluorophenyl)methanone; 0.0054 mM for 2-(2-methyl-3-nitrophenyl)-4-oxo-4H-3,1-benzoxazin-6-yl acetate; 0.0096 mM for (5-amino-3-(pyridin-3-yl)-1H-1,2,4-triazol-1-yl)(phenyl)methanone; 0.0142 mM for 2-(2-nitrophenyl)-4H-3,1-benzoxazin-4-one; 0.0163 mM for (5-amino-3-(pyridin-3-yl)-1H-1,2,4-triazol-1-yl)(2-chlorophenyl)methanone; 0.0169 mM for (5-amino-3-phenyl-1H-1,2,4-triazol-1-yl)(3,4-dimethoxyphenyl)methanone; 0.0291 mM for 2-(2-methylphenyl)-4H-3,1-benzoxazin-4-one; 0.0298 mM for (5-amino-3-(pyridin-3-yl)-1H-1,2,4-triazol-1-yl)(2-methoxyphenyl)methanone; 0.049 mM for 6-bromo-2-(2-methyl-3-nitrophenyl)-4H-3,1-benzoxazin-4-one; 0.08 mM for (2-methoxyphenyl)(3-phenyl-1H-1,2,4-triazol-1-yl)methanone; 0.08 mM for (3,4-dimethoxyphenyl)(5-(4-fluorobenzylamino)-3-phenyl-1H-1,2,4-triazol-1-yl)methanone; 0.08 mM for (5-amino-3-(pyridin-3-yl)-1H-1,2,4-triazol-1-yl)(4-nitrophenyl)methanone; 0.08 mM for 1-(3-chlorobenzyl)-3-phenyl-1H-pyrazol-5-amine; 0.08 mM for 1-benzyl-3-phenyl-1H-pyrazol-5-amine; 0.08 mM for 2-(3-methylphenyl)-4H-3,1-benzoxazin-4-one; 0.08 mM for 2-(3-nitrophenyl)-4H-3,1-benzoxazin-4-one; 0.08 mM for 2-(4-bromophenyl)quinazolin-4(3H)-one; 0.08 mM for 2-(4-methylphenyl)-4H-3,1-benzoxazin-4-one; 0.08 mM for 2-phenyl-4H-3,1-benzoxazin-4-one; 0.08 mM for 2-phenylquinazolin-4(3H)-one; 0.08 mM for 4-(4-oxo-4H-benzo[d][1,3]oxazin-2-yl)phenyl acetate
KM: 1.4 mM for 4-morpholinecarbonyl-HSSKLQ-AMC (prostate-specific antigen without inhibitor); 1.5 mM for 4-morpholinecarbonyl-HSSKLQ-AMC (prostate-specific antigen and inhibitor 2-(2-methyl-3-nitrophenyl)-4H-3,1-benzoxazin-4-one (25 micromol)); 1.6 mM for 4-morpholinecarbonyl-HSSKLQ-AMC (prostate-specific antigen and inhibitor 2-(2-methyl-3-nitrophenyl)-4H-3,1-benzoxazin-4-one (5 micromol)); 2.6 mM for 4-morpholinecarbonyl-HSSKLQ-AMC (prostate-specific antigen and inhibitor (5-amino-3-(pyridin-3-yl)-1H-1,2,4-triazol-1-yl)(4-methoxyphenyl)methanone (5 micromol)); 4.2 mM for 4-morpholinecarbonyl-HSSKLQ-AMC (prostate-specific antigen and inhibitor (5-amino-3-(pyridin-3-yl)-1H-1,2,4-triazol-1-yl)(3,4-dimethoxyphenyl)methanone (5 micromol))
Source tissue: seminal plasma
Cloning: expressed in HUVEC cells
Purification: from seminal plasma
Application: drug development (compounds inhibiting the activity of prostate-specific antigen, prevent the anti-angiogenic effect of prostate-specific antigen in an angiogenesis model)
Names used: KLK3; prostate-specific antigen; PSA

Kim, S.; Lee, J.B.; Lee, G.K.; Chang, J. Vaccination with recombinant adenoviruses and dendritic cells expressing prostate-specific antigens is effective in eliciting CTL and suppresses tumor growth in the experimental prostate cancer (2009), Prostate, 69, 938-948.
Organisms: Homo sapiens
Substrates and products: PSMA, PSCA and STEAP are specifically upregulated in the transgenic murine prostate cancer. Significant numbers of STEAP-specific CD8 T cells in the peripheral blood and the spleen of immune mice using MHC I tetramers
Cloning: male C57BL/6 mice injected with recombinant adenoviruses containing rAd/PSMA, rAd/PSCA and rAd/STEAP
Application: drug development (STEAP is a good immunologic target antigen against prostate cancer and vaccination regimen successfully elicits anti-tumor CTL responses and suppresses tumor growth)
Names used: prostate stem cell antigen; Prostate-specific membrane antigen; PSCA; PSMA; six-transmembrane epithelial antigen of the prostate; STEAP

Thanigasalam, R.; Mancuso, P.; Tsao, K.; Rashid, P. Prostate-specific antigen velocity (PSAV): a practical role for PSA? (2009), ANZ. J. Surg., 79, 703-706.
Organisms: Homo sapiens
Activators (+): serum PSA also increases with benign prostatic hypertrophy, prostatitis, prostate trauma and drugs
Function: physiological function (risk of prostate cancer increases as PSA, and/or abnormal digital rectal examination increases, but PSA and digital rectal examination are not 100% sensitive for prostate cancer. 16% of cancers are missed by using age-specific PSA and digital rectal examination alone)
Source tissue: prostate; serum
Application: medicine (early detection and treatment of prostate cancer is critical to prognosis, with an initial PSA reading being important to the patients management plan. There is limited evidence that the additional use of prostate-specific antigen velocity compared with a single PSA measurement increases sensitivity and specificity of cancer detection. But PSAV remains a useful practical tool in the management of men with prostate cancer: PSA kinetics are also useful in monitoring men on active surveillance in assessing the status of their disease and the presence of cancer progression)
Names used: prostate-specific antigen; PSA

Sighinolfi, M.C.; Micali, S.; De Stefani, S.; Cicero, A.; Cianci, F.; Giacometti, M.; Bianchi, G. Retrospective descriptive analysis of the physiological kinetics of prostate-specific antigen in men older than 75 years (2009), Asian J. Androl., 11, 493-497.
Organisms: Homo sapiens
Function: physiological function (in a large-scale cohort of elderly individuals considered healthy and evaluated for a considerable follow-up, the average annual prostate-specific antigen velocity as well as the average fluctuation from the lowest to the highest PSA value are insignificant)
Source tissue: patients aged more than 75 years and with PSA value lower than 2.0 ng/ml
Names used: prostate-specific antigen; PSA

Maeda, H.; Yonou, H.; Yano, K.; Ishii, G.; Saito, S.; Ochiai, A. Prostate-specific antigen enhances bioavailability of insulin-like growth factor by degrading insulin-like growth factor binding protein 5 (2009), Biochem. Biophys. Res. Commun., 381, 311-316.
Organisms: Homo sapiens
Substrates and products: insulin-like growth factor binding protein 5 + H2O -> ? (is degraded by PSA in a dose- and time-dependent manner. Under nonreducing conditions is degraded into two fragments with approximate molecular masses of 20 and 15 kDa. Under reducing conditions, is degraded into 4 distinct fragments with approximate molecular masses of 22 kDa, 21 kDa, 18 kDa and 13 kDa)
Inhibitors (-): insulin-like growth factor binding protein 5 (PSA induced insulin-like growth factor-mediated type I insulin-like growth factor receptor phosphorylation is inhibited by coincubation with insulin-like growth factor binding protein 5); 50 mM EDTA does not inhibit insulin-like growth factor binding protein 5 degradation; PMSF (suppresses the insulin-like growth factor binding protein 5 degradation associated with PSA treatment)
Function: physiological function (PSA derived from prostate cancer cells can enhance insulin-like growth factor bioavailability in the bone microenvironment of prostate cancer metastasis, thereby permitting prostate cancer survival and malignant progression in the bone microenvironment. Inactive insulin-like growth factor binding protein 5 complex is changed to biologically active insulin-like growth factor through degradation of insulin-like growth factor binding protein 5 by enzymatically active PSA. PSA induces insulin-like growth factor-mediated type I insulin-like growth factor receptor phosphorylation)
Source tissue: prostate cancer cell
Names used: prostate-specific antigen; PSA

LeBeau, A.M.; Singh, P.; Isaacs, J.T.; Denmeade, S.R. Prostate-specific antigen is a "chymotrypsin-like" serine protease with unique P1 substrate specificity (2009), Biochemistry, 48, 3490-3496.
Organisms: Homo sapiens
Substrates and products: morpholinocarbonyl-Ser-Arg-Lys-Gln-Gln-Tyr-7-amido-4-methylcoumarin + H2O -> ?; succinyl-Ala-Ala-Phe-7-amido-4-methylcoumarin + H2O -> succinyl-Ala-Ala-Phe + 7-amino-4-methylcoumarin
Inhibitors (-): structural motifs of the PSA S1 pocket have a distinct architecture and specificity when compared to the S1 pocket of chymotrypsin: glutamine derivative aldehydes are highly specific for PSA while inhibitors with hydrophobic P1 aldehydes are potent inhibitors of both PSA and chymotrypsin; N-[(benzyloxy)carbonyl]-L-seryl-L-seryl-L-lysyl-N-[(1S)-2-oxo-1-phenylethyl]-L-leucinamide; N-[(benzyloxy)carbonyl]-L-seryl-L-seryl-L-lysyl-N-[(2S)-1-(4-hydroxyphenyl)-3-oxopropan-2-yl]-L-leucinamide; N-[(benzyloxy)carbonyl]-L-seryl-L-seryl-L-lysyl-N-[(2S)-1-(acetylamino)-3-oxopropan-2-yl]-L-leucinamide; N-[(benzyloxy)carbonyl]-L-seryl-L-seryl-L-lysyl-N-[(2S)-1-(benzoylamino)-3-oxopropan-2-yl]-L-leucinamide; N-[(benzyloxy)carbonyl]-L-seryl-L-seryl-L-lysyl-N-[(2S)-1-(formylamino)-3-oxopropan-2-yl]-L-leucinamide; N-[(benzyloxy)carbonyl]-L-seryl-L-seryl-L-lysyl-N-[(2S)-1-oxo-3-(propanoylamino)propan-2-yl]-L-leucinamide; N-[(benzyloxy)carbonyl]-L-seryl-L-seryl-L-lysyl-N-[(2S)-1-oxo-3-phenylpropan-2-yl]-L-leucinamide; N-[(benzyloxy)carbonyl]-L-seryl-L-seryl-L-lysyl-N-[(2S)-1-oxohexan-2-yl]-L-leucinamide; N-[(benzyloxy)carbonyl]-L-seryl-L-seryl-L-lysyl-N-[(2S)-1-[(2-methylpropanoyl)amino]-3-oxopropan-2-yl]-L-leucinamide; N-[(benzyloxy)carbonyl]-L-seryl-L-seryl-L-lysyl-N-[(2S)-3-methyl-1-oxobutan-2-yl]-L-leucinamide; N-[(benzyloxy)carbonyl]-L-seryl-L-seryl-L-lysyl-N-[(2S)-4-(dimethylamino)-1,4-dioxobutan-2-yl]-L-leucinamide; N-[(benzyloxy)carbonyl]-L-seryl-L-seryl-L-lysyl-N-[(2S)-4-(methylsulfanyl)-1-oxobutan-2-yl]-L-leucinamide; N-[(benzyloxy)carbonyl]-L-seryl-L-seryl-L-lysyl-N-[(2S)-4-(methylsulfinyl)-1-oxobutan-2-yl]-L-leucinamide; N-[(benzyloxy)carbonyl]-L-seryl-L-seryl-L-lysyl-N-[(2S)-4-cyano-1-oxobutan-2-yl]-L-leucinamide; N-[(benzyloxy)carbonyl]-L-seryl-L-seryl-L-lysyl-N-[(2S)-4-methyl-1-oxopentan-2-yl]-L-leucinamide; N-[(benzyloxy)carbonyl]-L-seryl-L-seryl-L-lysyl-N-[(2S)-5-(dimethylamino)-1,5-dioxopentan-2-yl]-L-leucinamide; N-[(benzyloxy)carbonyl]-L-seryl-L-seryl-L-lysyl-N-[(2S)-5-amino-1,5-dioxopentan-2-yl]-L-leucinamide
Ki: 0.00037 mM for N-[(benzyloxy)carbonyl]-L-seryl-L-seryl-L-lysyl-N-[(2S)-1-(4-hydroxyphenyl)-3-oxopropan-2-yl]-L-leucinamide; 0.00057 mM for N-[(benzyloxy)carbonyl]-L-seryl-L-seryl-L-lysyl-N-[(2S)-1-oxo-3-phenylpropan-2-yl]-L-leucinamide; 0.00091 mM for N-[(benzyloxy)carbonyl]-L-seryl-L-seryl-L-lysyl-N-[(2S)-1-(formylamino)-3-oxopropan-2-yl]-L-leucinamide; 0.00253 mM for N-[(benzyloxy)carbonyl]-L-seryl-L-seryl-L-lysyl-N-[(2S)-5-(dimethylamino)-1,5-dioxopentan-2-yl]-L-leucinamide; 0.00384 mM for N-[(benzyloxy)carbonyl]-L-seryl-L-seryl-L-lysyl-N-[(2S)-4-(methylsulfanyl)-1-oxobutan-2-yl]-L-leucinamide; 0.00391 mM for N-[(benzyloxy)carbonyl]-L-seryl-L-seryl-L-lysyl-N-[(2S)-1-(acetylamino)-3-oxopropan-2-yl]-L-leucinamide; 0.00651 mM for N-[(benzyloxy)carbonyl]-L-seryl-L-seryl-L-lysyl-N-[(2S)-4-methyl-1-oxopentan-2-yl]-L-leucinamide; 0.00725 mM for N-[(benzyloxy)carbonyl]-L-seryl-L-seryl-L-lysyl-N-[(2S)-4-(methylsulfinyl)-1-oxobutan-2-yl]-L-leucinamide; 0.00814 mM for N-[(benzyloxy)carbonyl]-L-seryl-L-seryl-L-lysyl-N-[(2S)-4-cyano-1-oxobutan-2-yl]-L-leucinamide; 0.00984 mM for N-[(benzyloxy)carbonyl]-L-seryl-L-seryl-L-lysyl-N-[(2S)-1-oxo-3-(propanoylamino)propan-2-yl]-L-leucinamide; 0.01124 mM for N-[(benzyloxy)carbonyl]-L-seryl-L-seryl-L-lysyl-N-[(2S)-1-oxohexan-2-yl]-L-leucinamide; 0.01309 mM for N-[(benzyloxy)carbonyl]-L-seryl-L-seryl-L-lysyl-N-[(2S)-4-(dimethylamino)-1,4-dioxobutan-2-yl]-L-leucinamide; 0.01328 mM for N-[(benzyloxy)carbonyl]-L-seryl-L-seryl-L-lysyl-N-[(2S)-1-[(2-methylpropanoyl)amino]-3-oxopropan-2-yl]-L-leucinamide; 0.025 mM for N-[(benzyloxy)carbonyl]-L-seryl-L-seryl-L-lysyl-N-[(2S)-1-(benzoylamino)-3-oxopropan-2-yl]-L-leucinamide; 0.04521 mM for N-[(benzyloxy)carbonyl]-L-seryl-L-seryl-L-lysyl-N-[(2S)-5-amino-1,5-dioxopentan-2-yl]-L-leucinamide; 0.1 mM for N-[(benzyloxy)carbonyl]-L-seryl-L-seryl-L-lysyl-N-[(2S)-3-methyl-1-oxobutan-2-yl]-L-leucinamide; 0.1 mM for N-[(benzyloxy)carbonyl]-L-seryl-L-seryl-L-lysyl-N-[(1S)-2-oxo-1-phenylethyl]-L-leucinamide
Names used: prostate-specific antigen; PSA

LeBeau, A.M.; Kostova, M.; Craik, C.S.; Denmeade, S.R. Prostate-specific antigen: an overlooked candidate for the targeted treatment and selective imaging of prostate cancer (2010), Biol. Chem., 391, 333-343.
Organisms: Homo sapiens, Mus musculus
Substrates and products: EHSSKLQ-7-amido-4-methylcoumarin + H2O -> EHSSKLQ + 7-amino-4-methylcoumarin [Homo sapiens]; Fibronectin + H2O -> ? [Homo sapiens]; HSSKLQ-7-amido-4-methylcoumarin + H2O -> HSSKLQ + 7-amino-4-methylcoumarin [Homo sapiens]; insulin-like growth factor binding protein-3 + H2O -> insulin-like growth factor-1 [Homo sapiens]; Laminin + H2O -> ? [Homo sapiens]; Mca-QFYSSNK(epsilon-dinitrophenyl) + H2O -> ? [Homo sapiens]; substrates containing tyrosine in the P1 position are hydrolyzed efficiently by PSA. Substrates with glutamine in the P1 position are less efficiently hydrolyzed, but demonstrate better specificity for PSA. The region spanning the S1 pocket contains several highly conserved residues that are critical for the structural integrity of the pocket and indirectly responsible for the maintenance of enzymatic activity. Residues such as Cys191, Cys220, Pro225, and Ser214 form crucial elements of the architecture surrounding the S1 pocket [Homo sapiens]; PTHrP + H2O -> ? [Mus musculus, Homo sapiens]; semenogelin I + H2O -> semenogelin fragments [Homo sapiens]; semenogelin II + H2O -> semenogelin fragments [Homo sapiens]; TGFbeta2 + H2O -> activated TGFbeta2 [Homo sapiens]
Activators (+): PSA is produced at high levels by both androgen-dependent and -independent prostate cancers [Homo sapiens]
Inhibitors (-): (4-[[([(2S,3S)-3-benzyl-1-[(3-carboxyphenyl)acetyl]-4-oxoazetidin-2-yl]carbonyl)oxy]methyl]phenyl)methanaminium trifluoroacetate [Homo sapiens]; 4-[([[(2S,3S)-3-benzyl-1-([3-[(benzyloxy)carbonyl]phenyl]acetyl)-4-oxoazetidin-2-yl]carbonyl]oxy)methyl]benzoic acid [Homo sapiens]; 4-[([[(2S,3S)-3-benzyl-4-oxo-1-(phenylacetyl)azetidin-2-yl]carbonyl]oxy)methyl]benzoic acid [Homo sapiens]; 4-[[(3-[2-[(2S,3S)-3-benzyl-2-[[(4-carboxybenzyl)oxy]carbonyl]-4-oxoazetidin-1-yl]-2-oxoethyl]benzoyl)oxy]methyl]benzoic acid [Homo sapiens]; benzyl (2S,3S)-1-([3-[(benzyloxy)carbonyl]phenyl]acetyl)-3-(4-hydroxybenzyl)-4-oxoazetidine-2-carboxylate [Homo sapiens]; benzyl (2S,3S)-3-benzyl-1-([3-[(benzyloxy)carbonyl]phenyl]acetyl)-4-oxoazetidine-2-carboxylate [Homo sapiens]; benzyl 1-([3-[(benzyloxy)carbonyl]phenyl]acetyl)-3-(4-hydroxybenzyl)-4-oxoazetidine-2-carboxylate [Homo sapiens]; beta-lactams inhibit PSA in a time-dependent manner with a 1:1 stoichiometry, competing with substrate, until a majority of PSA is converted into an irreversible inactive state. A stable covalent complex is formed between the beta-lactam and the active site serine residue in PSA. Azapeptides can inhibit PSA effectively. Benzoxazinone compounds are non-competitive inhibitors and triazoles are competitive inhibitors of PSA [Homo sapiens]; N-[(benzyloxy)carbonyl]-L-seryl-L-seryl-L-lysyl-N-[(1S)-2-oxo-1-phenylethyl]-L-leucinamide [Homo sapiens]; N-[(benzyloxy)carbonyl]-L-seryl-L-seryl-L-lysyl-N-[(2S)-1-(4-hydroxyphenyl)-3-oxopropan-2-yl]-L-leucinamide [Homo sapiens]; N-[(benzyloxy)carbonyl]-L-seryl-L-seryl-L-lysyl-N-[(2S)-1-(acetylamino)-3-oxopropan-2-yl]-L-leucinamide [Homo sapiens]; N-[(benzyloxy)carbonyl]-L-seryl-L-seryl-L-lysyl-N-[(2S)-1-(benzoylamino)-3-oxopropan-2-yl]-L-leucinamide [Homo sapiens]; N-[(benzyloxy)carbonyl]-L-seryl-L-seryl-L-lysyl-N-[(2S)-1-(formylamino)-3-oxopropan-2-yl]-L-leucinamide [Homo sapiens]; N-[(benzyloxy)carbonyl]-L-seryl-L-seryl-L-lysyl-N-[(2S)-1-oxo-3-(propanoylamino)propan-2-yl]-L-leucinamide [Homo sapiens]; N-[(benzyloxy)carbonyl]-L-seryl-L-seryl-L-lysyl-N-[(2S)-1-oxo-3-phenylpropan-2-yl]-L-leucinamide [Homo sapiens]; N-[(benzyloxy)carbonyl]-L-seryl-L-seryl-L-lysyl-N-[(2S)-1-oxohexan-2-yl]-L-leucinamide [Homo sapiens]; N-[(benzyloxy)carbonyl]-L-seryl-L-seryl-L-lysyl-N-[(2S)-1-[(2-methylpropanoyl)amino]-3-oxopropan-2-yl]-L-leucinamide [Homo sapiens]; N-[(benzyloxy)carbonyl]-L-seryl-L-seryl-L-lysyl-N-[(2S)-3-methyl-1-oxobutan-2-yl]-L-leucinamide [Homo sapiens]; N-[(benzyloxy)carbonyl]-L-seryl-L-seryl-L-lysyl-N-[(2S)-4-(dimethylamino)-1,4-dioxobutan-2-yl]-L-leucinamide [Homo sapiens]; N-[(benzyloxy)carbonyl]-L-seryl-L-seryl-L-lysyl-N-[(2S)-4-(methylsulfanyl)-1-oxobutan-2-yl]-L-leucinamide [Homo sapiens]; N-[(benzyloxy)carbonyl]-L-seryl-L-seryl-L-lysyl-N-[(2S)-4-(methylsulfinyl)-1-oxobutan-2-yl]-L-leucinamide [Homo sapiens]; N-[(benzyloxy)carbonyl]-L-seryl-L-seryl-L-lysyl-N-[(2S)-4-cyano-1-oxobutan-2-yl]-L-leucinamide [Homo sapiens]; N-[(benzyloxy)carbonyl]-L-seryl-L-seryl-L-lysyl-N-[(2S)-4-methyl-1-oxopentan-2-yl]-L-leucinamide [Homo sapiens]; N-[(benzyloxy)carbonyl]-L-seryl-L-seryl-L-lysyl-N-[(2S)-5-(dimethylamino)-1,5-dioxopentan-2-yl]-L-leucinamide [Homo sapiens]; N-[(benzyloxy)carbonyl]-L-seryl-L-seryl-L-lysyl-N-[(2S)-5-amino-1,5-dioxopentan-2-yl]-L-leucinamide [Homo sapiens]; Z-Gln-Leu-B(OH)2 [Homo sapiens]; Z-Gln-Nle-H [Homo sapiens]; Z-KL-H [Homo sapiens]; Z-KLL-H [Homo sapiens]; Z-Lys-Leu-B(OH)2 [Homo sapiens]; Z-Lys-Leu-Leu-B(OH)2 [Homo sapiens]; Z-Lys-Leu-Nle-B(OH)2 [Homo sapiens]; Z-Lys-Leu-Nle-H [Homo sapiens]; Z-Lys-Nle-H [Homo sapiens]; Z-QL-H [Homo sapiens]; Z-Ser-Ser-Lys-Leu-B(OH)2 [Homo sapiens]; Z-Ser-Ser-Lys-Leu-D-Leu-H [Homo sapiens]; Z-Ser-Ser-Lys-Leu-D-Nle-H [Homo sapiens]; Z-Ser-Ser-Lys-Leu-Leu-B(OH)2 [Homo sapiens]; Z-Ser-Ser-Lys-Leu-Nle-B(OH)2 [Homo sapiens]; Z-Ser-Ser-Lys-Leu-Nle-H [Homo sapiens]; Z-Ser-Ser-Lys-Nle-B(OH)2 [Homo sapiens]; Z-Ser-Ser-Lys-Nle-H [Homo sapiens]; Z-SKLL-H [Homo sapiens]; Z-SSKAL-H [Homo sapiens]
Inhibitors (-): Z-SSKF(4-Br)L-H [Homo sapiens]; Z-SSKFL-H [Homo sapiens]; Z-SSKIL-H [Homo sapiens]; Z-SSKKL-H [Homo sapiens]; Z-SSKL-H [Homo sapiens]; Z-SSKLD-H [Homo sapiens]; Z-SSKLL-H [Homo sapiens]; Z-SSKML-H [Homo sapiens]; Z-SSKQL-H [Homo sapiens]; Z-SSKTL-H [Homo sapiens]; Z-SSKVL-H [Homo sapiens]; Z-SSKYL-H [Homo sapiens]; Z-YL-H [Homo sapiens]
Ki: 0.000065 mM for Z-Ser-Ser-Lys-Leu-Leu-B(OH)2 [Homo sapiens]; 0.000226 mM for benzyl (2S,3S)-1-([3-[(benzyloxy)carbonyl]phenyl]acetyl)-3-(4-hydroxybenzyl)-4-oxoazetidine-2-carboxylate [Homo sapiens]; 0.000348 mM for benzyl 1-([3-[(benzyloxy)carbonyl]phenyl]acetyl)-3-(4-hydroxybenzyl)-4-oxoazetidine-2-carboxylate [Homo sapiens]; 0.00037 mM for N-[(benzyloxy)carbonyl]-L-seryl-L-seryl-L-lysyl-N-[(2S)-1-(4-hydroxyphenyl)-3-oxopropan-2-yl]-L-leucinamide [Homo sapiens]; 0.000398 mM for Z-Ser-Ser-Lys-Leu-Nle-B(OH)2 [Homo sapiens]; 0.00057 mM for N-[(benzyloxy)carbonyl]-L-seryl-L-seryl-L-lysyl-N-[(2S)-1-oxo-3-phenylpropan-2-yl]-L-leucinamide [Homo sapiens]; 0.000918 mM for N-[(benzyloxy)carbonyl]-L-seryl-L-seryl-L-lysyl-N-[(2S)-1-(formylamino)-3-oxopropan-2-yl]-L-leucinamide [Homo sapiens]; 0.00134 mM for (4-[[([(2S,3S)-3-benzyl-1-[(3-carboxyphenyl)acetyl]-4-oxoazetidin-2-yl]carbonyl)oxy]methyl]phenyl)methanaminium trifluoroacetate [Homo sapiens]; 0.00143 mM for benzyl (2S,3S)-3-benzyl-1-([3-[(benzyloxy)carbonyl]phenyl]acetyl)-4-oxoazetidine-2-carboxylate [Homo sapiens]; 0.00253 mM for N-[(benzyloxy)carbonyl]-L-seryl-L-seryl-L-lysyl-N-[(2S)-5-(dimethylamino)-1,5-dioxopentan-2-yl]-L-leucinamide [Homo sapiens]; 0.00384 mM for N-[(benzyloxy)carbonyl]-L-seryl-L-seryl-L-lysyl-N-[(2S)-4-(methylsulfanyl)-1-oxobutan-2-yl]-L-leucinamide [Homo sapiens]; 0.00391 mM for N-[(benzyloxy)carbonyl]-L-seryl-L-seryl-L-lysyl-N-[(2S)-1-(acetylamino)-3-oxopropan-2-yl]-L-leucinamide [Homo sapiens]; 0.00584 mM for 4-[[(3-[2-[(2S,3S)-3-benzyl-2-[[(4-carboxybenzyl)oxy]carbonyl]-4-oxoazetidin-1-yl]-2-oxoethyl]benzoyl)oxy]methyl]benzoic acid [Homo sapiens]; 0.00598 mM for Z-Lys-Leu-Leu-B(OH)2 [Homo sapiens]; 0.0065 mM for Z-SSKLL-H [Homo sapiens]; 0.00651 mM for N-[(benzyloxy)carbonyl]-L-seryl-L-seryl-L-lysyl-N-[(2S)-4-methyl-1-oxopentan-2-yl]-L-leucinamide [Homo sapiens]; 0.00725 mM for N-[(benzyloxy)carbonyl]-L-seryl-L-seryl-L-lysyl-N-[(2S)-4-(methylsulfinyl)-1-oxobutan-2-yl]-L-leucinamide [Homo sapiens]; 0.00814 mM for N-[(benzyloxy)carbonyl]-L-seryl-L-seryl-L-lysyl-N-[(2S)-4-cyano-1-oxobutan-2-yl]-L-leucinamide [Homo sapiens]; 0.00898 mM for 4-[([[(2S,3S)-3-benzyl-1-([3-[(benzyloxy)carbonyl]phenyl]acetyl)-4-oxoazetidin-2-yl]carbonyl]oxy)methyl]benzoic acid [Homo sapiens]; 0.00984 mM for N-[(benzyloxy)carbonyl]-L-seryl-L-seryl-L-lysyl-N-[(2S)-1-oxo-3-(propanoylamino)propan-2-yl]-L-leucinamide [Homo sapiens]; 0.01124 mM for N-[(benzyloxy)carbonyl]-L-seryl-L-seryl-L-lysyl-N-[(2S)-1-oxohexan-2-yl]-L-leucinamide [Homo sapiens]; 0.01124 mM for Z-Ser-Ser-Lys-Leu-Nle-H [Homo sapiens]; 0.0119 mM for Z-SSKFL-H [Homo sapiens]; 0.01309 mM for N-[(benzyloxy)carbonyl]-L-seryl-L-seryl-L-lysyl-N-[(2S)-4-(dimethylamino)-1,4-dioxobutan-2-yl]-L-leucinamide [Homo sapiens]; 0.01328 mM for N-[(benzyloxy)carbonyl]-L-seryl-L-seryl-L-lysyl-N-[(2S)-1-[(2-methylpropanoyl)amino]-3-oxopropan-2-yl]-L-leucinamide [Homo sapiens]; 0.0137 mM for Z-SSKML-H [Homo sapiens]; 0.0139 mM for Z-SSKYL-H [Homo sapiens]; 0.01849 mM for Z-Ser-Ser-Lys-Leu-B(OH)2 [Homo sapiens]; 0.02179 mM for Z-SSKQL-H [Homo sapiens]; 0.02357 mM for Z-Lys-Leu-Nle-B(OH)2 [Homo sapiens]; 0.0243 mM for 4-[([[(2S,3S)-3-benzyl-4-oxo-1-(phenylacetyl)azetidin-2-yl]carbonyl]oxy)methyl]benzoic acid [Homo sapiens]; 0.025 mM for N-[(benzyloxy)carbonyl]-L-seryl-L-seryl-L-lysyl-N-[(2S)-1-(benzoylamino)-3-oxopropan-2-yl]-L-leucinamide [Homo sapiens]; 0.03421 mM for Z-Ser-Ser-Lys-Nle-B(OH)2 [Homo sapiens]; 0.03743 mM for Z-SSKIL-H [Homo sapiens]; 0.04243 mM for Z-SKLL-H [Homo sapiens]; 0.04521 mM for N-[(benzyloxy)carbonyl]-L-seryl-L-seryl-L-lysyl-N-[(2S)-5-amino-1,5-dioxopentan-2-yl]-L-leucinamide [Homo sapiens]; 0.05785 mM for Z-SSKKL-H [Homo sapiens]; 0.07071 mM for Z-SSKVL-H [Homo sapiens]; 0.1 mM for N-[(benzyloxy)carbonyl]-L-seryl-L-seryl-L-lysyl-N-[(2S)-3-methyl-1-oxobutan-2-yl]-L-leucinamide [Homo sapiens]; 0.1 mM for N-[(benzyloxy)carbonyl]-L-seryl-L-seryl-L-lysyl-N-[(1S)-2-oxo-1-phenylethyl]-L-leucinamide [Homo sapiens]; 0.1 mM for Z-SSKTL-H [Homo sapiens]
Ki: 0.1 mM for Z-SSKAL-H [Homo sapiens]; 0.1 mM for Z-KLL-H [Homo sapiens]; 0.2652 mM for Z-Gln-Leu-B(OH)2 [Homo sapiens]; 0.3535 mM for Z-Lys-Leu-B(OH)2 [Homo sapiens]; 0.4141 mM for Z-Lys-Leu-Nle-H [Homo sapiens]; 0.5 mM for Z-SSKF(4-Br)L-H [Homo sapiens]; 0.5 mM for Z-YL-H [Homo sapiens]; 1 mM for Z-SSKLD-H [Homo sapiens]; 1 mM for Z-SSKL-H [Homo sapiens]; 1 mM for Z-KL-H [Homo sapiens]; 1 mM for Z-QL-H [Homo sapiens]; 1 mM for Z-Ser-Ser-Lys-Leu-D-Leu-H [Homo sapiens]; 1 mM for Z-Lys-Nle-H [Homo sapiens]; 1 mM for Z-Gln-Nle-H [Homo sapiens]; 1 mM for Z-Ser-Ser-Lys-Nle-H [Homo sapiens]; 1 mM for Z-Ser-Ser-Lys-Leu-D-Nle-H [Homo sapiens]
KM: 0.077 mM for Mca-QFYSSNK(epsilon-dinitrophenyl) [Homo sapiens]; 0.47 mM for HSSKLQ-7-amido-4-methylcoumarin [Homo sapiens]
kcat/KM: 3900 mM-1 s-1 for Mca-QFYSSNK(epsilon-dinitrophenyl) [Homo sapiens]; 23000 mM-1 s-1 for HSSKLQ-7-amido-4-methylcoumarin [Homo sapiens]
Function: physiological function (PSA inhibits fibroblast growth factor mediated angiogenesis in a Matrigel plug assay. It can inactivate PTHrP-stimulated cAMP accumulation in mouse osteoblasts) [Mus musculus]; physiological function (role of PSA as a biomarker for prostate cancer, plays an important role in the pathobiology of prostate cancer. In primary cultures of prostatic epithelial cells, PSA activates specifically the small latent form of TGFbeta2. Active PSA can release cytokines involved in bone turnover such as insulin-like growth factor-1 and TGFbeta2. PSA can alter the bone metastatic phenotype from osteoclastic to osteoblastic through PTHrP degradation. Role for active PSA in preferential adhesion of prostate cancer cells to bone. PSA-expressing SaOS-2 cells markedly upregulate expression of genes associated with osteoblast differentiation including runx-2 and osteocalcin. PSA inhibits angiogenesis both in vitro and in vivo. Purified PSA inhibits human umbilical vein endothelial cell proliferation, migration, and invasion. PSA inhibits endothelial cell response to the angiogenic stimulators fibroblast growth factor 2 and vascular endothelial growth factor) [Homo sapiens]
Expression: down-regulated (PSA-specific monoclonal antibodies block proteolysis of extracellular matrix components and decrease invasion of PSA-producing LNCaP cells in Matrigel invasion assays) [Homo sapiens]
Source tissue: prostate cancer cell (like normal prostate secretory-luminal epithelial cells, produces very high levels of PSA. High levels of active PSA in the milieu surrounding osseous and soft tissue metastases) [Homo sapiens]; prostate epithelium cell line [Homo sapiens]
Application: drug development (development of PSA selective inhibitors as useful tools for the targeted treatment and imaging of prostate cancer) [Homo sapiens]
Names used: kallikrein-related peptidase 3 [Mus musculus, Homo sapiens]; KLK3 [Mus musculus, Homo sapiens]; prostate-specific antigen [Mus musculus, Homo sapiens]; PSA [Mus musculus, Homo sapiens]